The Dynorphin Channel-forming Neuropeptide (Dynorphin) Family (TC 1.C.89)
============================================================

Transporter Classification Database family. Class 1: Channels/Pores; subclass 1.C: Pore-Forming Toxins (Proteins and Peptides). 3 transport systems.

1.C.89.1.1  β-neoendorphin-dynorphin precursor (Proenkephalin B; Preprodynorphin)AnimalsDynorphin of Homo sapiens (P01213)
  Substrates: calcium(2+)
  Protein: PDYN (P01213) - Proenkephalin-B - Homo sapiens (Human) - 1 TMS - Secreted
  Structures: 2N2F
  OMIM: 131340
  PMIDs: 6316163, 14702039, 11780052, 15489334, 9047294, 17316701, 16515546
  Pfam: PF01160

1.C.89.1.2  Proenkephalin A (264aa precursor of opioid peptides)
  Example: Proenkephalin A of Homo sapiens (P01210) [Animal]
  Substrates: calcium(2+)
  Protein: PENK (P01210) - Proenkephalin-A - Homo sapiens (Human) - 1 TMS - Secreted
  Structures: 1PLW, 1PLX, 2LWC, 5E33, 5E3A
  OMIM: 131330
  PMIDs: 7057924, 6281660, 14702039, 15489334, 9126357
  Pfam: PF01160

1.C.89.1.3  Prepronociceptin of 176 aa
  Example: Preprociceptin of Homo sapiens
  Protein: PNOC (Q13519) - Prepronociceptin - Homo sapiens (Human) - Secreted